nicotinamide-nucleotide amidase
KEGG ortholog K03743
Symbol: pncC
EC: 3.5.1.42

Reactions catalysed
Nicotinamide D-ribonucleotide + H2O <=> Nicotinate D-ribonucleotide + Ammonia (R02322)

Pathways
Nicotinate and nicotinamide metabolism (map00760)
Metabolic pathways (map01100)

Functional classification
Enzymes > 3. Hydrolases > 3.5  Acting on carbon-nitrogen bonds, other than peptide bonds > 3.5.1  In linear amides > 3.5.1.42  nicotinamide-nucleotide amidase

Genes in model organisms
Escherichia coli K-12 MG1655: pncC
Pseudomonas aeruginosa PAO1: PA2141, PA3618

Cross-references
COG: COG1546
GO: 0019159

References
Galeazzi L et al. Identification of nicotinamide mononucleotide deamidase of the bacterial pyridine nucleotide cycle reveals a novel broadly conserved amidohydrolase family. J Biol Chem 286:40365-75 (2011) doi:10.1074/jbc.M111.275818
